Phosphoketolase pathway, the Calvin–Benson–Bassham (CBB) cycle and relative biosynthetic pathways of polyhydroxybutyrate (PHB), membrane lipids, glycogen, and acetyl-phosphate pathway in cyanobacterium Synechocystis PCC 6803
Synechocystis sp. PCC 6803 with ddh disruption and heterologous pk gene expression in the phosphoketolase pathway drives carbon flux toward polyhydroxybutyrate production. Vetaka Tharasirivat, et al. Biotechnol Biofuels Bioprod. 2026;19(NA). PMC13261966, F1

Overview of phosphoketolase pathway, the Calvin–Benson–Bassham (CBB) cycle and relative biosynthetic pathways of polyhydroxybutyrate (PHB), membrane lipids, glycogen, and acetyl-phosphate pathway in cyanobacterium Synechocystis PCC 6803. Abbreviations of genes are: acc, multi-subunit acetyl-CoA carboxylase; ach, acetyl-CoA hydrolase; ackA, acetate kinase; acs, acetyl-CoA synthase; ddh, lactate dehydrogenase; glgA, glycogen synthase; glgC, ADP-glucose pyrophosphorylase; glgP, glycogen phosphorylase; glgX, glycogen debranching enzyme; gltA, citrate synthase; phaA, β-ketothiolase; phaB, acetoacetyl-CoA reductase; phaE and phaC, the heterodimeric PHB synthase; pk, phosphoketolase; pps, phosphoenolpyruvate synthase; pta, phosphotransacetylase; pyk, pyruvate kinase; RuBisCO, the RuBisCO gene cluster, including rbcLXS, encoding RuBisCO large, chaperone, and small subunits, respectively. Abbreviations of intermediates are: E4P, erythrose 4-phosphate; FASII, fatty acid synthesis type II; G1P, glucose 1-phosphate; F6P, fructose 6-phosphate; G6P, glucose 6-phosphate; GAP, glyceraldehyde-3-phosphate; PEP, phosphoenolpyruvate; 3PGA, 3-phosphoglycerate; PHB, polyhydroxybutyrate; Ru5P, ribulose 5-phosphate; RuBP, ribulose-1,5-bisphosphate; TCA cycle, Tricarboxylic acid cycle; X5P, xylulose 5-phosphate
